Left side:
- cyclopolic acid: CHEBI:232449; formula C11H12O6, charge 0; SMILES COc1c(C)c(O)c(CO)c2c1C(=O)OC2O
- (2E,6E)-farnesyl diphosphate [2-trans,6-trans-farnesyl diphosphate(3−)]: CHEBI:175763; formula C15H25O7P2, charge -3; SMILES CC(C)=CCC/C(C)=C/CC/C(C)=C/COP(=O)([O-])OP(=O)([O-])[O-]
Right side:
- 5-O-farnesylcyclopolic acid: CHEBI:232450; formula C26H36O6, charge 0; SMILES COc1c(C)c(OC/C=C(\C)CC/C=C(\C)CCC=C(C)C)c(CO)c2c1C(=O)OC2O
- diphosphate [diphosphate(3−)]: CHEBI:33019; formula HO7P2, charge -3; SMILES O=P([O-])([O-])OP(=O)([O-])O
Reaction SMILES (left to right): COC1=C2C(=O)OC(O)C2=C(CO)C(O)=C1C.CC(C)=CCC/C(C)=C/CC/C(C)=C/COP(=O)([O-])OP(=O)([O-])[O-]>>COC1=C2C(=O)OC(O)C2=C(CO)C(OC/C=C(\C)CC/C=C(\C)CCC=C(C)C)=C1C.O=P([O-])([O-])OP(=O)([O-])O
Status: approved, chemically balanced.

Enzymes curated in Swiss-Prot (1 proteins, 1 organisms):
- Annulohypoxylon moriforme (Filamentous fungus) (Hypoxylon moriforme): mfmD, DMATS-type prenyltransferase mfmD (P9WEG3; physiological direction left-to-right; experimental; PMID:38404388)

Literature: PMID:38404388

These participants make up RHEA:82675: cyclopolic acid + (2E,6E)-farnesyl diphosphate = 5-O-farnesylcyclopolic acid + diphosphate
